Pathway figure: The diagnostic pathway in motor neurone disease (MND)
Paper: Mimics and chameleons in motor neurone disease. Martin R Turner, et al. Pract Neurol. 2013 Jun;13(3):153-164. PMC3664389, F1

Caption: The diagnostic pathway in motor neurone disease (MND). There is an average delay of 1 year between symptom onset and diagnosis. There is a powerful relationship between rate of progression and speed of diagnosis. ALS, amyotrophic lateral sclerosis; GP, general practitioner; UMN, upper motor neurone.
